Pathway figure: Glutathione synthesis for ROS detoxification drives metabolic adaptations to maintain glutamate production and cystine acquisition in the absence of GLS activity
Paper: Effect of glutaminase inhibition on cancer-induced bone pain. Jennifer Fazzari, et al. Breast Cancer (Dove Med Press). 2019;11:273-282. PMC6750878, F7

Caption: Glutathione synthesis for ROS detoxification drives metabolic adaptations to maintain glutamate production and cystine acquisition in the absence of GLS activity. Glutathione synthesis for ROS detoxification drives metabolic adaptations to maintain glutamate production and cystine acquisition in the absence of GLS activity. In the absence of GLS activity, glucose-derived pyruvate can feed the TCA cycle generating α-KG, which can then be used to generate glutamate via glutamate dehydrogenase. With the intracellular pool of glutamate maintained, GSH production can continue, both with glutamate itself as a component for GSH and as an exchange factor for cystine, the rate-limiting substrate of GSH synthesis. Bolded arrows represent the pathway that is hypothesized to compensate for loss of glutamine-derived glutamate under conditions of GLS inhibition or low glutamine conditions. Under in vitro conditions, the addition of sodium pyruvate to cell culture media drives this process.Abbreviations: CYS, cystine; CYS-CYS, cysteine; GSH, glutathione; ROS, reactive oxygen species; GLS, glutaminase; GDH, glutamate dehydrogenase; α-KG, alpha-ketoglutarate; TCA, tricarboxylic acid.
